CD28 (CD28 molecule)
Homo sapiens, PhosphoSitePlus regulatory sites

Protein type: Cell surface; Membrane protein, integral
UniProt: P10747

Modified sites with a known effect (4):
- Y191 phosphorylation: SRLLHSDyMNMTPRR | function: molecular association, regulation | process: transcription, inhibited | protein binding: CSK (induced); GADS (induced) | PMID 10820259; 20368329; 31292214
- Y206 phosphorylation: PGPTRKHyQPYAPPR | function: phosphorylation | process: carcinogenesis, inhibited; cell growth, inhibited; signaling pathway regulation | PMID 20368329; 30131370
- Y209 phosphorylation: TRKHYQPyAPPRDFA | function: activity, induced; molecular association, regulation; phosphorylation | process: carcinogenesis, inhibited; cell growth, inhibited; transcription, induced; signaling pathway regulation | protein binding: CSK (induced); Lck (induced) | PMID 20368329; 21964608; 30131370; 31292214
- Y218 phosphorylation: PPRDFAAyRS_____ | function: activity, induced; phosphorylation | process: carcinogenesis, inhibited; cell growth, inhibited; transcription, induced; signaling pathway regulation; transcription, altered | protein binding: NFkB-p65 (induced) | PMID 12842899; 20368329; 30131370
